Mechanism of development of AP
Natural Compounds for the Treatment of Acute Pancreatitis: Novel Anti-Inflammatory Therapies. Wenkai Jiang, et al. Biomolecules. 2024 Sep;14(9). PMC11430608, F1

The mechanism of development of AP. The main mechanism of AP is the abnormal increase in the calcium concentration and abnormal activation of trypsinogen. In acinar cells, abnormal elevation of Ca2+ can lead to changes in the mitochondrial membrane potential, which leads to activation of the NF-κB pathway and trypsin, leading to necrosis of acinar cells. Lysosomes and zymogen granules colocalize, and cathepsin B activates trypsinogen by converting it into trypsin, which is released into the cytoplasm, leading to autodigestion. After acinar cell injury, some cytokines and chemokines can recruit inflammatory cells to the pancreatic tissue, further aggravating inflammation and injury to the pancreatic tissue through the signaling pathway, and even leading to the failure of other organs (lung and intestines), eventually leading to multiple organ dysfunction syndrome. The up arrow indicates elevated levels and the down arrow indicates decreased levels. Abbreviations: MPTP, mitochondrial permeability transition pore; MODS, multiple organ dysfunction syndrome; ROS, reactive oxygen species; NF-kB, nuclear factor kappa-B; ATP, adenosine triphosphate; IL, interleukin; TNF, tumor necrosis factor; MCP1, monocyte chemotactic Protein 1; CXCL, C-X-C ligand; STAT3, signal transducer and activator of transcription 3; MAPK, mitogen-activated protein kinase; Nrf2, nuclear factor E2-related factor 2

Automatic matches of the figure's words to Homo sapiens gene names (unchecked): TNF, IL6, STAT3
